Relations of Homo sapiens CYBRD1 in Comparative Toxicogenomics Database, through Pathway Commons
Gene-to-gene relations here were derived automatically, often by joining two papers through a shared chemical. They need not mean that one gene acts on the other.

CYBRD1 has its expression controlled by NOG [PMID 27188386]; PIK3CA [PMID 20453058].
CYBRD1 is affected by 2,3,7,8-tetrachlorodibenzodioxine [PMID 17101203, 22298810, 28213091, 33387578]; 4,4'-sulfonyldiphenol [PMID 34186270]; Aflatoxin B2 alpha [PMID 30157460]; Arsenic Trioxide [PMID 15761015]; Bisphenol B [PMID 34186270]; CGP 52608 [PMID 28238834]; CH-223191 [PMID 28655636]; FREE Fe [PMID 18815723]; Iron [PMID 18815723]; L-ascorbic acid [PMID 18815723]; N(alpha)-methyl-L-tryptophan [PMID 31054353]; aflatoxin B1 [PMID 30157460]; atrazine [PMID 22378314]; bisphenol A [PMID 25181051, 29275510, 31601247, 32156529, 34186270]; butan-1-ol [PMID 29432896]; cadmium atom [PMID 32645461]; cisplatin [PMID 27392435, 27594783]; daidzein [PMID 27424125]; daidzein 7-O-beta-D-glucoside [PMID 27424125]; dorsomorphin [PMID 27188386]; doxorubicin [PMID 29803840]; entinostat [PMID 27188386]; ethanol [PMID 29432896]; genistein [PMID 27424125]; genistein 7-O-beta-D-glucoside [PMID 27424125].
CYBRD1 is affected by glycitein [PMID 27424125]; glycitin [PMID 27424125]; nickel atom [PMID 23195993, 24768652, 25583101]; phenylmercury acetate [PMID 26272509, 27188386]; sodium arsenite [PMID 34032870]; sunitinib [PMID 31533062]; temozolomide [PMID 31758290]; trichostatin A [PMID 24935251]; valproic acid [PMID 23179753, 24896083, 24935251, 25979313, 26272509, 27188386 and 1 more].
CYBRD1 is in a complex with RORA.